agrB
Escherichia coli K-12 MG1655, RegulonDB 14.5

Location: 3648294-3648375, forward strand
Promoter sequences: the transcription start is the capital letter

Genes in order:
1. agrB (b4713): small regulatory RNA AgrB

Transcription units:
- agrB, from promoter agrBp, start 0 from agrB, sequence gccagctgaagaaatcgctaattcttgcaatgttagccactggctaatagtattgagctgTtagataagaactctctcact; ends at a mapped terminator. Strong evidence, PMID 23408903.
